Riboflavin biosynthesis in Caldicellulosiruptor bescii (strain ATCC BAA-1888 / DSM 6725 / KCTC 15123 / Z-1320) (Anaerocellum thermophilum)

Class: Cofactor biosynthesis

Sub-pathway: riboflavin from 2-hydroxy-3-oxobutyl phosphate and 5-amino-6-(D-ribitylamino)uracil
Step 1 of 2: 6,7-dimethyl-8-ribityllumazine synthase, gene ribH (Athe_0561), UniProt B9MPC6, EC 2.5.1.78
  (2S)-2-hydroxy-3-oxobutyl phosphate + 5-amino-6-(D-ribitylamino)uracil = 6,7-dimethyl-8-(1-D-ribityl)lumazine + phosphate + 2 H2O + H(+) [RHEA:26152]
  Evidence for the pathway: by sequence model
